2,3-dihydroxybenzoate:[aryl-carrier protein] ligase (AMP-forming)
KEGG reaction R12777

## Equation
ATP + 2,3-Dihydroxybenzoate + Aryl-carrier protein <=> AMP + Diphosphate + 2,3-Dihydroxybenzoyl-[aryl-carrier protein]

## Compounds
- ATP (C00002, C10H16N5O13P3)
- Diphosphate (C00013, H4P2O7)
- AMP (C00020, C10H14N5O7P)
- 2,3-Dihydroxybenzoate (C00196, C7H6O4)
- Aryl-carrier protein (C20665, HSR)
- 2,3-Dihydroxybenzoyl-[aryl-carrier protein] (C22408, C7H5O3SR)

## Enzymes
- 2,3-dihydroxybenzoate---[aryl-carrier protein] ligase (EC 6.2.1.71)

## Comment
- two-step reaction (see R01504+R12776)

## Cross-references
- RHEA: 61655
